Pathway figure: Pathological implications of amyloidB (AB), reactive oxygen species (ROS), and neuroinflammation and their role in potential therapeutic approaches for cerebral amyloid angiopathy (CAA) and Alzheimer’s disease (AD)
Paper: Potential Therapeutic Approaches for Cerebral Amyloid Angiopathy and Alzheimer’s Disease. Masashi Tanaka, et al. Int J Mol Sci. 2020 Mar;21(6):1992. PMC7139812, Figure 1
Candidate Homo sapiens genes, from OCR of the figure and alias matching: TXN, BACE1, ADAMTS13

Caption: Pathological implications of amyloid-β (Aβ), reactive oxygen species (ROS), and neuroinflammation and their role in potential therapeutic approaches for cerebral amyloid angiopathy (CAA) and Alzheimer’s disease (AD). Aβ produced in the brain aggregates to form fibrils, with intermediate oligomers being particularly cytotoxic. When Aβ is glycated, the products result in the persistence of cytotoxic oligomers. Dysfunction of the Aβ elimination system also results in Aβ accumulation in the brain. This Aβ-related pathology can result in the injury of cerebrovascular endothelial cells, VSMCs, and neurons, thereby promoting development and progression of CAA and AD. ROS and neuroinflammation are also cytotoxic factors closely implicated in CAA and AD pathogenesis. BACE1 inhibitors that inhibit Aβ production have been developed. Anti-glycation agents could reduce the accumulation of cytotoxic Aβ oligomers. Agents that facilitate the formation of mature fibers would also be effective. Taxifolin (TXN) has pleiotropic beneficial effects, including the suppression of the production and glycation of Aβ. The Aβ elimination system is also an effective target to reduce detrimental Aβ accumulation. Agents that facilitate the IPAD pathway or enhance ADAMTS13 function, antioxidants, and anti-inflammatory mediators may also exhibit protective effects against CAA and AD. Aβ, amyloid-β; AD, Alzheimer’s disease; ADAMTS13, a disintegrin and metalloprotease with thrombospondin type I motif, member 13; BACE1, β-site amyloid precursor protein cleaving enzyme-1; CAA, cerebral amyloid angiopathy; CSZ, cilostazol; IPAD, intramural peri-arterial drainage; OT, oxytocin; PUFAs, polyunsaturated fatty acids; ROS, reactive oxygen species; TwX, Twendee X; TXN, taxifolin.
